MNXR170066: reaction in the MetaNetX namespace

Reaction: 1-hexadecanoyl-sn-glycero-3-phosphocholine + cholesteryl (8Z,11Z,14Z)-eicosatrienoate = 1-hexadecanoyl-2-(8Z,11Z,14Z-eicosatrienoyl)-sn-glycero-3-phosphocholine + cholesterol
Mass and charge balanced.

The same reaction in each source database:
- Rhea 53464: 1-hexadecanoyl-2-(8Z,11Z,14Z-eicosatrienoyl)-sn-glycero-3-phosphocholine + cholesterol = cholesteryl (8Z,11Z,14Z)-eicosatrienoate + 1-hexadecanoyl-sn-glycero-3-phosphocholine
